Organism: Rhodobacterales
Source: RegPrecise 3
Regulator type: Transcription factor
Genomes: Silicibacter TM1040 (14 genes); Sulfitobacter sp. EE-36 (11 genes); Roseovarius nubinhibens ISM (13 genes); Silicibacter pomeroyi DSS-3 (18 genes); Oceanicola batsensis HTCC2597 (13 genes); Rhodobacter sphaeroides 2.4.1 (19 genes); Jannaschia sp. CCS1 (14 genes); Loktanella vestfoldensis SKA53 (11 genes); Oceanicola granulosus HTCC2516 (5 genes); Roseobacter sp. MED193 (13 genes); Roseovarius sp. 217 (13 genes); Rhodobacterales bacterium HTCC2654 (16 genes); Paracoccus denitrificans PD1222 (17 genes)
Most common sites: CCTTGGTTGCGCTAACTGCG, CGCTGTTTACGCTAACATGC, GCAAGTGAGCGCAATCATGC, AAATGTTTGCGTTAACGGTC, CTTCGTTAGCGATAACGATA, GAGTGATAGCGGTACCAGTG

Regulated gene orthologs, most conserved first:
- pckA (Phosphoenolpyruvate carboxykinase (EC 4.1.1.49)): 13 of 13 genomes (TM1040_2442, EE36_04888, ISM_13535, SPO0709, OB2597_10169, RSP_1680, Jann_0535, SKA53_13138, OG2516_08708, MED193_16479, ROS217_15745, RB2654_15911, Pden_2852)
- pykA (Pyruvate kinase (EC 2.7.1.40)): 12 of 13 genomes (TM1040_2516, EE36_08598, ISM_02615, SPO3600, OB2597_10686, Jann_0447, SKA53_10229, OG2516_09243, MED193_12017, ROS217_12046, RB2654_16676, Pden_2276)
- fba (Fructose-bisphosphate aldolase class I (EC 4.1.2.13)): 12 of 13 genomes (TM1040_1976, ISM_04665, SPO1899, OB2597_04490, RSP_4045, Jann_1693, SKA53_05615, OG2516_03238, MED193_20764, ROS217_17772, RB2654_05195, Pden_1920)
- gapB (Glyceraldehyde-3-phosphate dehydrogenase (EC 1.2.1.13)): 10 of 13 genomes (TM1040_0417, EE36_13578, SPO0701, OB2597_01282, Jann_1695, SKA53_02871, MED193_10071, ROS217_23127, RB2654_02419, Pden_4465)
- gapA (Gllyceraldehyde-3-phosphate dehydrogenase (EC 1.2.1.13)): 10 of 13 genomes (TM1040_1111, EE36_13588, ISM_10930, SPO2198, OB2597_01292, Jann_1698, SKA53_02881, MED193_03557, ROS217_23117, RB2654_02429)
- pgi (Glucose-6-phosphate isomerase (EC 5.3.1.9)): 10 of 13 genomes (TM1040_0378, EE36_15782, SPO2046, OB2597_02952, RSP_2736, Jann_1971, SKA53_03196, MED193_17414, RB2654_01825, Pden_1950)
- zwf (Glucose-6-phosphate 1-dehydrogenase (EC 1.1.1.49)): 10 of 13 genomes (TM1040_0377, EE36_15792, SPO2048, OB2597_02942, RSP_2734, Jann_1969, SKA53_03186, MED193_17419, RB2654_01815, Pden_1952)
- edd (Phosphogluconate dehydratase (EC 4.2.1.12)): 10 of 13 genomes (TM1040_0376, EE36_09240, SPO3032, OB2597_02267, Jann_1953, SKA53_05488, OG2516_00150, MED193_17424, RB2654_03494, Pden_1955)
- eno (Enolase (EC 4.2.1.11)): 10 of 13 genomes (TM1040_0931, EE36_15917, ISM_16480, SPO2474, OB2597_02982, Jann_1797, SKA53_03091, OG2516_03740, MED193_22551, RB2654_03084)
- pgl (6-phosphogluconolactonase (EC 3.1.1.31), eukaryotic type): 8 of 13 genomes (EE36_15787, SPO2047, OB2597_02947, RSP_2735, Jann_1970, SKA53_03191, RB2654_01820, Pden_1951)
- eda (2-dehydro-3-deoxyphosphogluconate aldolase (EC 4.1.2.14)): 7 of 13 genomes (TM1040_0375, EE36_09245, SPO3031, OB2597_02272, RSP_2645, RB2654_03489, Pden_1245)
- tal (Transaldolase (EC 2.2.1.2)): 6 of 13 genomes (TM1040_2379, ISM_03480, OB2597_15590, Jann_1032, MED193_09260, RB2654_18993)
- scrK (Fructokinase (EC 2.7.1.4)): 6 of 13 genomes (TM1040_3042, SPOA0276, Jann_2674, SKA53_01436, RB2654_08617, Pden_2946)
- yedI (conserved inner membrane protein): 6 of 13 genomes (TM1040_1112, EE36_13593, SPO2197, Jann_1699, MED193_03562, RB2654_02434)
- cceR (Transcriptional regulator for central carbohydrate metabolism, LacI family): 5 of 13 genomes (ISM_08560, SPO3684, RSP_1663, ROS217_09370, Pden_1978)
- mdh (Malate dehydrogenase (EC 1.1.1.37)): 5 of 13 genomes (SPO0349, OB2597_09589, RSP_0968, Jann_0818, RB2654_17316)
- atpH (ATP synthase delta chain (EC 3.6.3.14)): 4 of 13 genomes (ISM_11730, RSP_2296, ROS217_14311, Pden_3815)
- atpA (ATP synthase alpha chain (EC 3.6.3.14)): 4 of 13 genomes (ISM_11735, RSP_2297, ROS217_14316, Pden_3816)
- atpG (ATP synthase gamma chain (EC 3.6.3.14)): 4 of 13 genomes (ISM_11740, RSP_2298, ROS217_14321, Pden_3817)
- atpD (ATP synthase beta chain (EC 3.6.3.14)): 4 of 13 genomes (ISM_11745, RSP_2299, ROS217_14326, Pden_3818)
- atpC (ATP synthase epsilon chain (EC 3.6.3.14)): 4 of 13 genomes (ISM_11750, RSP_2300, ROS217_14331, Pden_3819)
- pycA (Pyruvate carboxyl transferase (EC 6.4.1.1)): 3 of 13 genomes (TM1040_2028, SPO1171, MED193_07548)
- atpI (ATP synthase protein I): 3 of 13 genomes (ISM_11755, ROS217_14336, Pden_3820)
- PF06224 (protein of unknown function DUF1006): 1 of 13 genomes (SPO3685)
- sdhC (Succinate dehydrogenase cytochrome b-556 subunit): 1 of 13 genomes (RSP_0974)
- sdhD (succinate dehydrogenase, cytochrome b subunit): 1 of 13 genomes (RSP_0975)
- sdhA (Succinate dehydrogenase flavoprotein subunit (EC 1.3.99.1)): 1 of 13 genomes (RSP_0976)
- RSP_0977 (hypothetical protein): 1 of 13 genomes (RSP_0977)
- RSP_0978 (hypothetical protein): 1 of 13 genomes (RSP_0978)
- sdhB (Succinate dehydrogenase iron-sulfur protein (EC 1.3.99.1)): 1 of 13 genomes (RSP_0979)
- cceR2 (Transcriptional regulator, LacI family): 1 of 13 genomes (MED193_10066)

Regulog: CceR (GapR) - Rhodobacterales
Biological process: Central carbohydrate metabolism
Effector: 6-phosphogluconate
Regulator family: LacI
